SNX5 (sorting nexin 5)
Homo sapiens, PhosphoSitePlus regulatory sites

Protein type: Vesicle
UniProt: Q9Y5X3

Modified sites with a known effect (1):
- S226 phosphorylation: YYNRIKDsCVKADKM | domain Vps5 | function: molecular association, regulation; intracellular localization; activity, inhibited | process: endocytosis, induced | protein binding: SNX1 (disrupted); SNX2 (disrupted) | note: Phosphorylation of SNX5 inhibits both macropinocytosis and CI-M6PR retrograde transport. | PMID 30419003
